RHEA:36771: GDP-Fuc:beta-D-Gal-1,3-alpha-D-GalNAc-1,3-alpha-GalNAc-diphosphoundecaprenol alpha-1,2-fucosyltransferase

Enzyme classification: EC 2.4.1.308, GDP-Fuc:beta-D-Gal-1,3-alpha-D-GalNAc-1,3-alpha-GalNAc-diphosphoundecaprenol alpha-1,2-fucosyltransferase
Equation: beta-D-Gal-(1->3)-alpha-D-GalNAc-(1->3)-alpha-D-GalNAc-di-trans,octa-cis-undecaprenyl diphosphate + GDP-beta-L-fucose = alpha-L-Fuc-(1->2)-beta-D-Gal-(1->3)-alpha-D-GalNAc-(1->3)-alpha-D-GalNAc-di-trans,octa-cis-undecaprenyl diphosphate + GDP + H(+)
Participants:
- beta-D-Gal-(1->3)-alpha-D-GalNAc-(1->3)-alpha-D-GalNAc-di-trans,octa-cis-undecaprenyl diphosphate [β-D-Gal-(1→3)-α-D-GalNAc-(1→3)-α-D-GalNAc-diphospho-ditrans,octacis-undecaprenol(2−)]: CHEBI:73988; formula C77H126N2O22P2, charge -2; SMILES CC(=O)N[C@H]1[C@@H](O[C@H]2[C@@H](O)[C@@H](CO)O[C@H](OP(=O)([O-])OP(=O)([O-])OC/C=C(/C)CC/C=C(/C)CC/C=C(/C)CC/C=C(/C)CC/C=C(/C)CC/C=C(/C)CC/C=C(/C)CC/C=C(/C)CC/C=C(\C)CC/C=C(\C)CCC=C(C)C)[C@@H]2NC(C)=O)O[C@H](CO)[C@H](O)[C@@H]1O[C@@H]1O[C@H](CO)[C@H](O)[C@H](O)[C@H]1O
- GDP-beta-L-fucose [GDP-β-L-fucose(2−)]: CHEBI:57273; formula C16H23N5O15P2, charge -2; SMILES C[C@@H]1O[C@H](OP(=O)([O-])OP(=O)([O-])OC[C@H]2O[C@@H](n3cnc4c(=O)[nH]c(N)nc43)[C@H](O)[C@@H]2O)[C@@H](O)[C@H](O)[C@@H]1O
- alpha-L-Fuc-(1->2)-beta-D-Gal-(1->3)-alpha-D-GalNAc-(1->3)-alpha-D-GalNAc-di-trans,octa-cis-undecaprenyl diphosphate [α-L-Fuc-(1→2)-β-D-Gal-(1→3)-α-D-GalNAc-(1→3)-α-D-GalNAc-diphospho-ditrans,octacis-undecaprenol(2−)]: CHEBI:73991; formula C83H136N2O26P2, charge -2; SMILES CC(=O)N[C@H]1[C@@H](OP(=O)([O-])OP(=O)([O-])OC/C=C(/C)CC/C=C(/C)CC/C=C(/C)CC/C=C(/C)CC/C=C(/C)CC/C=C(/C)CC/C=C(/C)CC/C=C(/C)CC/C=C(\C)CC/C=C(\C)CCC=C(C)C)O[C@H](CO)[C@H](O)[C@@H]1O[C@H]1O[C@H](CO)[C@H](O)[C@H](O[C@@H]2O[C@H](CO)[C@H](O)[C@H](O)[C@H]2O[C@@H]2O[C@@H](C)[C@@H](O)[C@@H](O)[C@@H]2O)[C@H]1NC(C)=O
- GDP [GDP(3−)]: CHEBI:58189; formula C10H12N5O11P2, charge -3; SMILES Nc1nc2c(ncn2[C@@H]2O[C@H](COP(=O)([O-])OP(=O)([O-])[O-])[C@@H](O)[C@H]2O)c(=O)[nH]1
- H(+) [hydron]: CHEBI:15378; formula H, charge 1; SMILES [H+]
Reaction SMILES (left to right): CC(=O)N[C@H]1[C@@H](O[C@H]2[C@@H](O)[C@@H](CO)O[C@H](OP(=O)([O-])OP(=O)([O-])OC/C=C(/C)CC/C=C(/C)CC/C=C(/C)CC/C=C(/C)CC/C=C(/C)CC/C=C(/C)CC/C=C(/C)CC/C=C(/C)CC/C=C(\C)CC/C=C(\C)CCC=C(C)C)[C@@H]2NC(C)=O)O[C@H](CO)[C@H](O)[C@@H]1O[C@@H]1O[C@H](CO)[C@H](O)[C@H](O)[C@H]1O.C[C@@H]1O[C@H](OP(=O)([O-])OP(=O)([O-])OC[C@H]2O[C@@H](N3/C=N\C4=C3N=C(N)NC4=O)[C@H](O)[C@@H]2O)[C@@H](O)[C@H](O)[C@@H]1O>>CC(=O)N[C@H]1[C@@H](OP(=O)([O-])OP(=O)([O-])OC/C=C(/C)CC/C=C(/C)CC/C=C(/C)CC/C=C(/C)CC/C=C(/C)CC/C=C(/C)CC/C=C(/C)CC/C=C(/C)CC/C=C(\C)CC/C=C(\C)CCC=C(C)C)O[C@H](CO)[C@H](O)[C@@H]1O[C@H]1O[C@H](CO)[C@H](O)[C@H](O[C@@H]2O[C@H](CO)[C@H](O)[C@H](O)[C@H]2O[C@@H]2O[C@@H](C)[C@@H](O)[C@@H](O)[C@@H]2O)[C@H]1NC(C)=O.NC1=NC2=C(N=CN2[C@@H]2O[C@H](COP(=O)([O-])OP(=O)([O-])[O-])[C@@H](O)[C@H]2O)C(=O)N1.[H+]
Status: approved, chemically balanced.
Cross-references: MetaCyc RXN-14562; KEGG R10439
Specific form of: a beta-D-galactosyl-(1->3)-N-acetyl-alpha-D-galactosaminyl derivative + GDP-beta-L-fucose = an alpha-L-Fuc-(1->2)-beta-D-Gal-(1->3)-alpha-D-GalNAc derivative + GDP + H(+) (RHEA:84531)

Enzymes curated in Swiss-Prot (1 proteins, 1 organisms):
- Escherichia coli: wbnK, O-antigen biosynthesis glycosyltransferase WbnK (Q58YV9; experimental; PMID:15713070, PMID:20418877)

Literature: PMID:20418877, PMID:15713070
